Pathway figure: PI3K–AKT pathway
Paper: AKT and DUBs: a bidirectional relationship. Valentina Serratore, et al. Cell Mol Biol Lett. 2025;30(NA). PMC12232702, F1
Text mining of the figure suggests these Homo sapiens genes: ANGPT1, ANGPT2, ANGPT4, AREG, BDNF, CSF1, EFNA1, EFNA2, EFNA3, EFNA4, EFNA5, EGF, EREG, FGF1, FGF10, FGF16, FGF17, FGF18, FGF19, FGF2, FGF20, FGF21, FGF22, FGF23, FGF3, FGF4, FGF5, FGF6, FGF7, FGF8, FGF9, FLT3LG, HGF, IGF1, IGF2, INS, KITLG, NGF, NTF3, NTF4, PDGFA, PDGFB, PDGFC, PDGFD, PGF, TGFA, VEGFA, VEGFB, VEGFC, VEGFD, PIK3R1, PIK3R2, ARHGEF7, CBFA2T2, PPP1R13B, PPP1R12C, CUX1, SART3, PIK3CA, PIK3CB, PIK3CD, PIK3CG, PIK3R3, PIK3R4, PIK3R5, PIK3R6, PDK1, PDPK1, AKT1, AKT2, AKT3, PTEN, MAPKAP1, MTOR, RICTOR, MLST8

Caption: The PI3K–AKT pathway. Schematic representation of the PI3K–AKT signaling pathway. Tyrosine kinase receptors (RTK) recruit the regulatory subunit of phosphatidyl inosiltol 3-kinase (PI3K), p85, with subsequent activation of the catalytic subunit, p110. The activated PI3K phosphorylates the (4,5)-biphosphates of phosphatidylinositol (PIP2) to (3,4,5)-triphosphates (PIP3), which in turn recruit AKT via binding to its pleckstrin homology (PH) domain. In this way, AKT could be activated by phosphorylation of Thr308 and Ser473. The phosphatase PTEN is one of the key negative regulators of the pathway as it dephopshorylates PIP3 to PIP2. Created with BioRender.com
